PathWhiz transport with no transporter recorded (Bos taurus)

PS(14:0/20:0): Endoplasmic Reticulum Membrane => Mitochondrial Inner Membrane
PE(14:0/20:0): Endoplasmic Reticulum Membrane <=> Mitochondrial Inner Membrane
PS(14:0/20:1(11Z)): Endoplasmic Reticulum Membrane => Mitochondrial Inner Membrane
PE(14:0/20:1(11Z)): Endoplasmic Reticulum Membrane <=> Mitochondrial Inner Membrane
PS(14:0/20:2(11Z,14Z)): Endoplasmic Reticulum Membrane => Mitochondrial Inner Membrane
PE(14:0/20:2(11Z,14Z)): Endoplasmic Reticulum Membrane <=> Mitochondrial Inner Membrane
PS(14:0/20:3(5Z,8Z,11Z)): Endoplasmic Reticulum Membrane => Mitochondrial Inner Membrane
PE(14:0/20:3(5Z,8Z,11Z)): Endoplasmic Reticulum Membrane <=> Mitochondrial Inner Membrane
PS(14:0/20:3(8Z,11Z,14Z)): Endoplasmic Reticulum Membrane => Mitochondrial Inner Membrane
PE(14:0/20:3(8Z,11Z,14Z)): Endoplasmic Reticulum Membrane <=> Mitochondrial Inner Membrane
PS(14:0/20:4(5Z,8Z,11Z,14Z)): Endoplasmic Reticulum Membrane => Mitochondrial Inner Membrane
PE(14:0/20:4(5Z,8Z,11Z,14Z)): Endoplasmic Reticulum Membrane <=> Mitochondrial Inner Membrane
PS(14:0/20:4(8Z,11Z,14Z,17Z)): Endoplasmic Reticulum Membrane => Mitochondrial Inner Membrane
PE(14:0/20:4(8Z,11Z,14Z,17Z)): Endoplasmic Reticulum Membrane <=> Mitochondrial Inner Membrane
PS(14:0/20:5(5Z,8Z,11Z,14Z,17Z)): Endoplasmic Reticulum Membrane => Mitochondrial Inner Membrane
PE(14:0/20:5(5Z,8Z,11Z,14Z,17Z)): Endoplasmic Reticulum Membrane <=> Mitochondrial Inner Membrane
PS(14:0/22:0): Endoplasmic Reticulum Membrane => Mitochondrial Inner Membrane
PE(14:0/22:0): Endoplasmic Reticulum Membrane <=> Mitochondrial Inner Membrane
PS(14:0/22:1(13Z)): Endoplasmic Reticulum Membrane => Mitochondrial Inner Membrane
PE(14:0/22:1(13Z)): Endoplasmic Reticulum Membrane <=> Mitochondrial Inner Membrane
PS(14:0/22:2(13Z,16Z)): Endoplasmic Reticulum Membrane => Mitochondrial Inner Membrane
PE(14:0/22:2(13Z,16Z)): Endoplasmic Reticulum Membrane <=> Mitochondrial Inner Membrane
PS(14:0/22:4(7Z,10Z,13Z,16Z)): Endoplasmic Reticulum Membrane => Mitochondrial Inner Membrane
PE(14:0/22:4(7Z,10Z,13Z,16Z)): Endoplasmic Reticulum Membrane <=> Mitochondrial Inner Membrane
PS(14:0/22:5(4Z,7Z,10Z,13Z,16Z)): Endoplasmic Reticulum Membrane => Mitochondrial Inner Membrane
PE(14:0/22:5(4Z,7Z,10Z,13Z,16Z)): Endoplasmic Reticulum Membrane <=> Mitochondrial Inner Membrane
PS(14:0/22:5(7Z,10Z,13Z,16Z,19Z)): Endoplasmic Reticulum Membrane => Mitochondrial Inner Membrane
PE(14:0/22:5(7Z,10Z,13Z,16Z,19Z)): Endoplasmic Reticulum Membrane <=> Mitochondrial Inner Membrane
PS(14:0/22:6(4Z,7Z,10Z,13Z,16Z,19Z)): Endoplasmic Reticulum Membrane => Mitochondrial Inner Membrane
PE(14:0/22:6(4Z,7Z,10Z,13Z,16Z,19Z)): Endoplasmic Reticulum Membrane <=> Mitochondrial Inner Membrane
PS(14:0/24:0): Endoplasmic Reticulum Membrane => Mitochondrial Inner Membrane
PE(14:0/24:0): Endoplasmic Reticulum Membrane <=> Mitochondrial Inner Membrane
PS(14:0/24:1(15Z)): Endoplasmic Reticulum Membrane => Mitochondrial Inner Membrane
PE(14:0/24:1(15Z)): Endoplasmic Reticulum Membrane <=> Mitochondrial Inner Membrane
PS(14:1(9Z)/14:1(9Z)): Endoplasmic Reticulum Membrane => Mitochondrial Inner Membrane
PE(14:1(9Z)/14:1(9Z)): Endoplasmic Reticulum Membrane <=> Mitochondrial Inner Membrane
PS(14:1(9Z)/15:0): Endoplasmic Reticulum Membrane => Mitochondrial Inner Membrane
PE(14:1(9Z)/15:0): Endoplasmic Reticulum Membrane <=> Mitochondrial Inner Membrane
PS(14:1(9Z)/16:0): Endoplasmic Reticulum Membrane => Mitochondrial Inner Membrane
PE(14:1(9Z)/16:0): Endoplasmic Reticulum Membrane <=> Mitochondrial Inner Membrane
PS(14:1(9Z)/16:1(9Z)): Endoplasmic Reticulum Membrane => Mitochondrial Inner Membrane
PE(14:1(9Z)/16:1(9Z)): Endoplasmic Reticulum Membrane <=> Mitochondrial Inner Membrane
PS(14:1(9Z)/18:0): Endoplasmic Reticulum Membrane => Mitochondrial Inner Membrane
PE(14:1(9Z)/18:0): Endoplasmic Reticulum Membrane <=> Mitochondrial Inner Membrane
PS(14:1(9Z)/18:1(11Z)): Endoplasmic Reticulum Membrane => Mitochondrial Inner Membrane
PE(14:1(9Z)/18:1(11Z)): Endoplasmic Reticulum Membrane <=> Mitochondrial Inner Membrane
PS(14:1(9Z)/18:1(9Z)): Endoplasmic Reticulum Membrane => Mitochondrial Inner Membrane
PE(14:1(9Z)/18:1(9Z)): Endoplasmic Reticulum Membrane <=> Mitochondrial Inner Membrane
PS(14:1(9Z)/18:2(9Z,12Z)): Endoplasmic Reticulum Membrane => Mitochondrial Inner Membrane
PE(14:1(9Z)/18:2(9Z,12Z)): Endoplasmic Reticulum Membrane <=> Mitochondrial Inner Membrane
PS(14:1(9Z)/18:3(6Z,9Z,12Z)): Endoplasmic Reticulum Membrane => Mitochondrial Inner Membrane
PE(14:1(9Z)/18:3(6Z,9Z,12Z)): Endoplasmic Reticulum Membrane <=> Mitochondrial Inner Membrane
PS(14:1(9Z)/18:3(9Z,12Z,15Z)): Endoplasmic Reticulum Membrane => Mitochondrial Inner Membrane
PE(14:1(9Z)/18:3(9Z,12Z,15Z)): Endoplasmic Reticulum Membrane <=> Mitochondrial Inner Membrane
PS(14:1(9Z)/18:4(6Z,9Z,12Z,15Z)): Endoplasmic Reticulum Membrane => Mitochondrial Inner Membrane
PE(14:1(9Z)/18:4(6Z,9Z,12Z,15Z)): Endoplasmic Reticulum Membrane <=> Mitochondrial Inner Membrane
PS(14:1(9Z)/20:0): Endoplasmic Reticulum Membrane => Mitochondrial Inner Membrane
PE(14:1(9Z)/20:0): Endoplasmic Reticulum Membrane <=> Mitochondrial Inner Membrane
PS(14:1(9Z)/20:1(11Z)): Endoplasmic Reticulum Membrane => Mitochondrial Inner Membrane
PE(14:1(9Z)/20:1(11Z)): Endoplasmic Reticulum Membrane <=> Mitochondrial Inner Membrane
PS(14:1(9Z)/20:2(11Z,14Z)): Endoplasmic Reticulum Membrane => Mitochondrial Inner Membrane
PE(14:1(9Z)/20:2(11Z,14Z)): Endoplasmic Reticulum Membrane <=> Mitochondrial Inner Membrane
PS(14:1(9Z)/20:3(5Z,8Z,11Z)): Endoplasmic Reticulum Membrane => Mitochondrial Inner Membrane
PE(14:1(9Z)/20:3(5Z,8Z,11Z)): Endoplasmic Reticulum Membrane <=> Mitochondrial Inner Membrane
PS(14:1(9Z)/20:3(8Z,11Z,14Z)): Endoplasmic Reticulum Membrane => Mitochondrial Inner Membrane
PE(14:1(9Z)/20:3(8Z,11Z,14Z)): Endoplasmic Reticulum Membrane <=> Mitochondrial Inner Membrane
PS(14:1(9Z)/20:4(5Z,8Z,11Z,14Z)): Endoplasmic Reticulum Membrane => Mitochondrial Inner Membrane
PE(14:1(9Z)/20:4(5Z,8Z,11Z,14Z)): Endoplasmic Reticulum Membrane <=> Mitochondrial Inner Membrane
PS(14:1(9Z)/20:4(8Z,11Z,14Z,17Z)): Endoplasmic Reticulum Membrane => Mitochondrial Inner Membrane
PE(14:1(9Z)/20:4(8Z,11Z,14Z,17Z)): Endoplasmic Reticulum Membrane <=> Mitochondrial Inner Membrane
PS(14:1(9Z)/20:5(5Z,8Z,11Z,14Z,17Z)): Endoplasmic Reticulum Membrane => Mitochondrial Inner Membrane
PE(14:1(9Z)/20:5(5Z,8Z,11Z,14Z,17Z)): Endoplasmic Reticulum Membrane <=> Mitochondrial Inner Membrane
PS(14:1(9Z)/22:0): Endoplasmic Reticulum Membrane => Mitochondrial Inner Membrane
PE(14:1(9Z)/22:0): Endoplasmic Reticulum Membrane <=> Mitochondrial Inner Membrane
PS(14:1(9Z)/22:1(13Z)): Endoplasmic Reticulum Membrane => Mitochondrial Inner Membrane
PE(14:1(9Z)/22:1(13Z)): Endoplasmic Reticulum Membrane <=> Mitochondrial Inner Membrane
PS(14:1(9Z)/22:2(13Z,16Z)): Endoplasmic Reticulum Membrane => Mitochondrial Inner Membrane
PE(14:1(9Z)/22:2(13Z,16Z)): Endoplasmic Reticulum Membrane <=> Mitochondrial Inner Membrane
PS(14:1(9Z)/22:4(7Z,10Z,13Z,16Z)): Endoplasmic Reticulum Membrane => Mitochondrial Inner Membrane
PE(14:1(9Z)/22:4(7Z,10Z,13Z,16Z)): Endoplasmic Reticulum Membrane <=> Mitochondrial Inner Membrane
PS(14:1(9Z)/22:5(4Z,7Z,10Z,13Z,16Z)): Endoplasmic Reticulum Membrane => Mitochondrial Inner Membrane
PE(14:1(9Z)/22:5(4Z,7Z,10Z,13Z,16Z)): Endoplasmic Reticulum Membrane <=> Mitochondrial Inner Membrane
PS(14:1(9Z)/22:5(7Z,10Z,13Z,16Z,19Z)): Endoplasmic Reticulum Membrane => Mitochondrial Inner Membrane
PE(14:1(9Z)/22:5(7Z,10Z,13Z,16Z,19Z)): Endoplasmic Reticulum Membrane <=> Mitochondrial Inner Membrane
PS(14:1(9Z)/22:6(4Z,7Z,10Z,13Z,16Z,19Z)): Endoplasmic Reticulum Membrane => Mitochondrial Inner Membrane
PE(14:1(9Z)/22:6(4Z,7Z,10Z,13Z,16Z,19Z)): Endoplasmic Reticulum Membrane <=> Mitochondrial Inner Membrane
PS(14:1(9Z)/24:0): Endoplasmic Reticulum Membrane => Mitochondrial Inner Membrane
PE(14:1(9Z)/24:0): Endoplasmic Reticulum Membrane <=> Mitochondrial Inner Membrane
PS(14:1(9Z)/24:1(15Z)): Endoplasmic Reticulum Membrane => Mitochondrial Inner Membrane
PE(14:1(9Z)/24:1(15Z)): Endoplasmic Reticulum Membrane <=> Mitochondrial Inner Membrane
PS(15:0/15:0): Endoplasmic Reticulum Membrane => Mitochondrial Inner Membrane
PE(15:0/15:0): Endoplasmic Reticulum Membrane <=> Mitochondrial Inner Membrane
PS(15:0/16:0): Endoplasmic Reticulum Membrane => Mitochondrial Inner Membrane
PE(15:0/16:0): Endoplasmic Reticulum Membrane <=> Mitochondrial Inner Membrane
PS(15:0/16:1(9Z)): Endoplasmic Reticulum Membrane => Mitochondrial Inner Membrane
PE(15:0/16:1(9Z)): Endoplasmic Reticulum Membrane <=> Mitochondrial Inner Membrane
PS(15:0/18:0): Endoplasmic Reticulum Membrane => Mitochondrial Inner Membrane
PE(15:0/18:0): Endoplasmic Reticulum Membrane <=> Mitochondrial Inner Membrane
PS(15:0/18:1(11Z)): Endoplasmic Reticulum Membrane => Mitochondrial Inner Membrane